Reactions and enzymes of one metabolic pathway
- anthocyanidin 3-O-glucosyltransferase (EC 2.4.1.115); cyanidin 3-O-galactosyltransferase (EC 2.4.1.294); flavonol 3-O-glucosyltransferase (EC 2.4.1.91) [Arabidopsis thaliana UGT71B1, UGT71C1, UGT71C4, UGT71D1, UGT73B3, UGT73B4, UGT73B5, UGT78D2, UGT76E12, UGT89B1]: UDPglucose + cyanidin = UDP + cyanidin 3-O-glucoside
   note: anthocyanidin 3-O-glucosyltransferase; natural substrates
   ids: KEGG R06535; MetaCyc RXN1F-775; BRENDA BS321992
- anthocyanin 5-O-glucoside 6'''-O-malonyltransferase (EC 2.3.1.172): malonyl-CoA + shisonin = CoA + 6'''-malonylshisonin
   note: anthocyanin 5-O-glucoside 6'''-O-malonyltransferase; natural substrates
   ids: KEGG R07910; MetaCyc RXN-8171; SABIO-RK 13601; BRENDA BS373745
- cyanidin 3-O-rutinoside 5-O-glucosyltransferase (EC 2.4.1.116); anthocyanidin 3-O-glucoside 5-O-glucosyltransferase (EC 2.4.1.298): UDP-glucose + cyanidin-3-O-glucoside = UDP + cyanidin-3,5-diglucoside
   note: natural substrates
   ids: KEGG R06546; MetaCyc RXN-8169; SABIO-RK 14342; BRENDA BS374820
-  (EC 2.4.1); anthocyanidin 3-O-glucoside 5-O-glucosyltransferase (EC 2.4.1.298): UDP-alpha-D-glucose + cyanidin 3-O-(6-O-(4-coumaroyl)-beta-D-glucoside) = UDP + cyanidin 3-O-(6-O-(4-coumaroyl)-beta-D-glucosyl)-5-O-beta-D-glucoside
   note: natural substrates
   ids: KEGG R06547; MetaCyc RXN-8205; BRENDA BS422092
-  (EC 2.4.1); anthocyanidin 3-O-glucoside 2''-O-glucosyltransferase (EC 2.4.1.297): UDP-alpha-D-glucose + cyanidin 3-O-beta-D-glucoside = UDP + cyanidin 3-O-sophoroside
   note: natural substrates
   ids: KEGG R07878; MetaCyc RXN-8176; BRENDA BS435913
-  (EC 2.3.1); anthocyanidin 3-O-glucoside 6''-O-acyltransferase (EC 2.3.1.215): 4-hydroxycinnamoyl-CoA + cyanidin 3,5-O-beta-D-diglucoside = CoA + cyanidin 3-O-[6-O-(4-hydroxycinnamoyl)-beta-D-glucosyl]-5-O-beta-D-glucoside
   note: anthocyanin 3-aromatic acyltransferase; natural substrates
   ids: KEGG R06545; MetaCyc RXN-8170; BRENDA BS422598
-  (EC 2.3.1); anthocyanidin 3-O-glucoside 6''-O-acyltransferase (EC 2.3.1.215): 4-hydroxycinnamoyl-CoA + cyanidin 3-O-beta-D-glucoside = CoA + cyanidin 3-O-[6-O-(4-hydroxycinnamoyl)-beta-D-glucoside]
   note: natural substrates
   ids: KEGG R06544; MetaCyc RXN-15327,RXN-8204; BRENDA BS422599
Gene names in square brackets are Swiss-Prot proteins with that EC number.

Pathway: superpathway of anthocyanin biosynthesis (from cyanidin and cyanidin 3-O-glucoside) (MetaCyc pathway; reactions matched in BKMS-react)